PGBD2 (Homo sapiens): relations recorded in Comparative Toxicogenomics Database

PGBD2 is affected by Licochalcone B [PMID 33647349]; N(alpha)-methyl-L-tryptophan [PMID 31054353]; benzo[a]pyrene [PMID 26238291]; copper(II) sulfate [PMID 19549813]; cyclosporin A [PMID 25562108]; ethyl methanesulfonate [PMID 23649840]; iron dichloride [PMID 35984750]; methyl methanesulfonate [PMID 23649840]; nickel atom [PMID 23195993]; niclosamide [PMID 36318118]; rotenone [PMID 29955902]; sodium arsenite [PMID 34032870]; sunitinib [PMID 31533062]; thimerosal [PMID 27188386]; tris(2-butoxyethyl) phosphate [PMID 29024780]; urethane [PMID 28818685].